MNXR191996: methylthioadenosine nucleosidase

Reaction: S-methyl-5'-thioadenosine + H2O = adenine + aldehydo S-methyl-5-thio-D-ribose
Mass and charge balanced.
Compounds:
- S-methyl-5'-thioadenosine (MNXM1101977; chebi:17509), C11H15N5O3S, charge 0, SMILES CSC[C@H]1O[C@@H](N2C=NC3=C2N=CN=C3N)[C@H](O)[C@@H]1O
- H2O (WATER; mnx:WATER), H2O, charge 0, SMILES [H]O[H]
- adenine (MNXM168; chebi:16708), C5H5N5, charge 0, SMILES NC1=C2N=CNC2=NC=N1
- aldehydo S-methyl-5-thio-D-ribose (MNXM729971; chebi:16895), C6H12O4S, charge 0, SMILES CSC[C@@H](O)[C@@H](O)[C@@H](O)C=O
EC numbers: 3.2.2.16 (methylthioadenosine nucleosidase); 3.2.2.9 (adenosylhomocysteine nucleosidase)

The same reaction in each source database:
- SABIO-RK 1593: H2O + 5'-Deoxy-5'-(methylthio)adenosine = Adenine + 5-Methylthio-D-ribose
